MNXR198294: catechol 2,3-dioxygenase

Reaction: (2Z,4E)-2-hydroxy-6-oxohexa-2,4-dienoate (MNXM1370981) + H(+) (MNXM1) = catechol (MNXM731896) + O2 (MNXM735438)
Mass and charge balanced.
Compounds:
- (2Z,4E)-2-hydroxy-6-oxohexa-2,4-dienoate (MNXM1370981; chebi:71198), C6H5O4, charge -1, SMILES O=C/C=C/C=C(\O)C(=O)[O-]
- H(+) (MNXM1; mnx:PROTON), H, charge 1, SMILES [H+]
- catechol (MNXM731896; chebi:18135), C6H6O2, charge 0, SMILES OC1=CC=CC=C1O
- O2 (MNXM735438; chebi:15379), O2, charge 0, SMILES O=O
EC numbers: 1.13.11.2 (catechol 2,3-dioxygenase)

The same reaction in each source database:
- MetaCyc CATECHOL-23-DIOXYGENASE-RXN: catechol + dioxygen => (2Z,4E)-2-hydroxy-6-oxohexa-2,4-dienoate + H+
- Rhea 17337: catechol + O2 = (2Z,4E)-2-hydroxy-6-oxohexa-2,4-dienoate + H(+)
